Caption: Glycolysis (blue) metabolizes glucose to acetyl coenzyme A (acetyl-CoA) in an NAD+-dependent manner. GAPDH, glyceraldehyde-3-phosphate dehydrogenase; PDH, pyruvate dehydrogenase. Acetate dissimilation requires the Pta-AckA pathway (red). The enzyme PTA (phosphotransacetylase) converts acetyl-CoA and inorganic phosphate (Pi) into coenzyme A (CoA) and the high-energy pathway intermediate acetyl phosphate (acetyl-P). The enzyme ACKA (acetate kinase) converts acetyl-P and ADP to acetate and ATP. The acetate freely diffuses across the cell envelope into the environment. Acetate assimilation (green) requires the high-affinity enzyme ACS (acetyl-CoA synthetase). In a two-step process that involves an enzyme-bound intermediate (acetyl-AMP), Acs converts acetate, ATP, and CoA into AMP, pyrophosphate (PPi), and acetyl-CoA. The acetyl-CoA replenishes the NAD+-dependent tricarboxylic acid (TCA) cycle (orange). Mammalian ATP-citrate lyase (ACL) uses ATP and CoA to convert the TCA cycle intermediate citrate into oxaloacetate (OAA), ADP, Pi, and acetyl-CoA (purple). Figure adapted from ().
Paper: Bacterial Protein Acetylation: the Dawning of a New Age. Linda I. Hu, et al. Mol Microbiol. ;77(1):15-21. PMC2907427, Figure 2
Pathway figure: Bacterial Protein Acetylation: the Dawning of a New Age
